Reaction: two disacharide linked murein units, tetrapeptide corsslinked tetrapeptide (A2pm->D-ala) (middle of chain) + H2O = peptidoglycan dimer with tetrapeptide stems (meso-diaminopimelate containing)
Not balanced or not checked.

The same reaction in each source database:
- ModelSEED: H2O + two disacharide linked murein units, tetrapeptide corsslinked tetrapeptide (A2pm->D-ala) (middle of chain) = two linked disacharide tetrapeptide murein units (uncrosslinked, middle of chain)

Names: murein D,D-endopeptidase (murein4px4p) (periplasm); MDDEP1pp; murein D,D-endopeptidase (murein4px4p)

Source identifiers: ModelSEED rxn08895
MetaNetX MNXR152201
